Homocitrate synthase, cytosolic isozyme (LYS20, UniProt P48570)

Organism: Saccharomyces cerevisiae S288C
EC: 2.3.3.14

Reactions catalysed
Oxoglutaric acid + Acetyl-CoA + Water => Homocitric acid + Coenzyme A + Hydrogen Ion